Organism: Pseudomonas aeruginosa (strain ATCC 15692 / DSM 22644 / CIP 104116 / JCM 14847 / LMG 12228 / 1C / PRS 101 / PAO1)

Member: Gluconate permease, gene gnuT (PA2322), UniProt Q9ZIJ1
  Location: Cell inner membrane; Multi-pass membrane protein

Pathway: D-gluconate degradation (carbohydrate acid metabolism) in Pseudomonas aeruginosa (strain ATCC 15692 / DSM 22644 / CIP 104116 / JCM 14847 / LMG 12228 / 1C / PRS 101 / PAO1).
